interleukin 11 receptor alpha
KEGG ortholog K05056
Symbol: IL11RA

## Pathways
- Cytokine-cytokine receptor interaction (map04060)
- JAK-STAT signaling pathway (map04630)
- Hematopoietic cell lineage (map04640)

## Diseases
- Craniosynostosis and dental anomalies (H02254)

## Functional classification
- KEGG Orthology (KO) > Brite Hierarchies > Protein families: signaling and cellular processes > Cytokine receptors
- Cytokine receptors > Interleukin receptor families > IL6/12 receptor family

## Genes in model organisms
- Homo sapiens (human): IL11RA
- Mus musculus (house mouse): Gm2002, Il11ra3, 100861969, Il11ra1, Il11ra2
- Rattus norvegicus (rat): Il11ra1
- Danio rerio (zebrafish): il11ra

## Cross-references
- GO: 0004921

## References
- Hilton DJ et al. Cloning of a murine IL-11 receptor alpha-chain; requirement for gp130 for high affinity binding and signal transduction. EMBO J 13:4765-75 (1994) PMID:7957045
- Grotzinger J. Molecular mechanisms of cytokine receptor activation. Biochim Biophys Acta 1592:215-23 (2002) doi:10.1016/S0167-4889(02)00316-6
